Pax6-Sox2 (Pax6-Sox2 complex)
Signalling relations curated in SPIKE. Organism: Homo sapiens.

Complex with members: PAX6, SOX2